ARB2A
Organism: Homo sapiens
Identifier: Q8WUF8
Protein name: Cotranscriptional regulator ARB2A

Regulation collected from pathway and interaction resources:
1. FOXP3 (Forkhead box protein P3) regulates transcription of ARB2A [HTRIdb; PMID 20554955]

Intercellular roles and location: intracellular, secreted, transmembrane